Curated chemical-gene interactions, Comparative Toxicogenomics Database
Organism: Danio rerio

The compound results in increased expression of mRNA:
- crhb, dio1, nkx2.4b, pax8, slc5a5, tg, thpo, tshba, ttr (PMID 31518776)
- abcc4 (PMID 25478949)

The compound results in decreased expression of mRNA:
- dio2, dio3a, dio3b, thraa, thrb, ugt1ab (PMID 31518776)

The compound results in increased activity of protein:
- esr2a, esr2b (PMID 22045033)
- esr1 (PMID 18801367)

The compound results in increased expression of protein:
- inhbab, lhcgr (PMID 23851042)

Interactions in context:
- ABCC4 protein results in decreased susceptibility to the compound (PMID 25478949)
- the compound inhibits the reaction [ABCC4 protein results in increased export of monochlorobimane] (PMID 25478949)
- verlukast inhibits the reaction [ABCC4 protein results in decreased susceptibility to the compound] (PMID 25478949)
- the compound inhibits the reaction [[6-fluorotestosterone co-treated with Norgestrel] binds to and results in increased activity of AR protein] (PMID 33049310)
- the compound binds to and results in increased activity of ESR1 protein (PMID 33049310)
- the compound binds to and results in increased activity of ESR2A protein (PMID 33049310)
- the compound binds to and results in increased activity of ESR2B protein (PMID 33049310)

Effects on cell and tissue processes:
- the compound affects body morphogenesis, in Tail (PMID 31518776)
- the compound affects body morphogenesis, in Spine (PMID 31518776)
- the compound affects body morphogenesis, in Heart (PMID 31518776)
- the compound affects body morphogenesis, in Yolk Sac (PMID 31518776)
- the compound results in increased glutathione biosynthetic process (PMID 25478949)
- the compound results in decreased hatching (PMID 25478949)
- the compound affects thyroid hormone metabolic process, in Embryo, Nonmammalian (PMID 31518776)
- [the compound affects thyroid hormone metabolic process] which results in increased abundance of Thyroxine, in Embryo, Nonmammalian (PMID 31518776)
- [the compound affects thyroid hormone metabolic process] which results in increased abundance of Triiodothyronine, in Embryo, Nonmammalian (PMID 31518776)

Compound: o,p'-DDT (MeSH C016340)
